2-hydroxy-6-oxo-6-(2'-carboxyphenyl)-hexa-2,4-dienoate hydrolase
KEGG ortholog K14604
Symbol: flnE
EC: 3.7.1.-

Reactions catalysed:
2-Hydroxy-6-oxo-6-(2-carboxyphenyl)-hexa-2,4-dienoate + H2O <=> Phthalate + 2-Hydroxy-2,4-pentadienoate (R07802)

Pathways:
Polycyclic aromatic hydrocarbon degradation (map00624)
Metabolic pathways (map01100)
Microbial metabolism in diverse environments (map01120)

Cross-references:
GO: 0034789

References:
Habe H et al. Characterization of the upper pathway genes for fluorene metabolism in Terrabacter sp. strain DBF63. J Bacteriol 186:5938-44 (2004) doi:10.1128/JB.186.17.5938-5944.2004
